A drug

Properties
- Formula: C18H25N5O8S
- Exact mass: 471.1424
- Mol weight: 471.49

Efficacy
- Antibacterial

Targets
- penicillin binding protein

Class
- Antibacterial
- DG01710  beta-Lactam antibiotic
- DG01454  Monobactam
- DG01804  Oxyimino beta-lactam

The drug described above: Gloximonam (USAN/INN)
KEGG drug D04328

Classification
- Drug groups > Antibacterial > DG01710  beta-Lactam antibiotic > DG01454  Monobactam
- Drug groups > Antibacterial > DG01804  Oxyimino beta-lactam
- Antimicrobials > Antibacterials > Cell wall biosynthesis inhibitor, beta-lactam > Monobactam

Comment
- beta-Lactam, monobactam

Cross-references
- CAS: 90850-05-8
- PubChem: 47206251
- LigandBox: D04328
